Left side:
- N-hexanoyl-sphinganine [N-hexanoyldihydroceramide]: CHEBI:76226; formula C24H49NO3, charge 0; SMILES CCCCCCCCCCCCCCC[C@@H](O)[C@H](CO)NC(=O)CCCCC
- H2O [water]: CHEBI:15377; formula H2O, charge 0; SMILES O
Right side:
- hexanoate: CHEBI:17120; formula C6H11O2, charge -1; SMILES CCCCCC(=O)[O-]
- sphinganine [sphinganine(1+)]: CHEBI:57817; formula C18H40NO2, charge 1; SMILES CCCCCCCCCCCCCCC[C@@H](O)[C@@H]([NH3+])CO
Reaction SMILES (left to right): CCCCCCCCCCCCCCC[C@@H](O)[C@H](CO)NC(=O)CCCCC.[H]O[H]>>CCCCCC(=O)[O-].CCCCCCCCCCCCCCC[C@@H](O)[C@@H]([NH3+])CO
Status: approved, chemically balanced.

Enzymes curated in Swiss-Prot (2 proteins, 1 organisms):
- Saccharomyces cerevisiae (strain ATCC 204508 / S288c) (Baker's yeast): YPC1, Alkaline ceramidase YPC1 (P38298; physiological direction left-to-right; experimental; PMID:10702247, PMID:10900202); YDC1, Alkaline ceramidase YDC1 (Q02896; physiological direction left-to-right; experimental; PMID:10900202)

Literature: PMID:10702247

These participants make up RHEA:38887: N-hexanoyl-sphinganine + H2O = hexanoate + sphinganine
Specific form of: an N-acylsphinganine + H2O = sphinganine + a fatty acid (RHEA:33551)
